L-methionine biosynthesis via de novo pathway in Escherichia coli (strain K12 / MC4100 / BW2952)

Class: Amino-acid biosynthesis

Sub-pathway: O-succinyl-L-homoserine from L-homoserine
Step 1 of 1: Homoserine O-succinyltransferase, gene metAS (BWG_3669), UniProt C5A0V0, EC 2.3.1.46
  L-homoserine + succinyl-CoA = O-succinyl-L-homoserine + CoA [RHEA:22008]
  Location: Cytoplasm
  Function: Transfers a succinyl group from succinyl-CoA to L-homoserine, forming succinyl-L-homoserine.
  Evidence for the pathway: by sequence model
